Pathway figure: TRPV4 Mechanotransduction in Fibrosis
Paper: TRPV4 Mechanotransduction in Fibrosis. Ravi K. Adapala, et al. Cells. 2021 Nov;10(11):3053. PMC8619244, F5
Text mining of the figure suggests these Homo sapiens genes: RAC1, SRF, NOX4, TRPV4, RHO

Caption: TRPV4 integrates soluble and mechanical signaling during fibroblast differentiation to myofibroblast. TRPV4 senses mechanical forces and activates Rho/Rho kinase pathway. Rho/Rho kinase dependent polymerization of actin releases MRTF-A from actin monomers, which then translocates into nucleus and induces α-SMA expression by binding with CArG sequences together with SRF. Rho/Rho kinase, on the other hand, enables α-SMA incorporation into the stress fibers, resulting in fibroblast differentiation into myofibroblasts. TGF-β activates PI3K-gamma, which forms complex with TRPV4; the complex is translocated to the plasma membrane and activates calcium influx at the Rho/MRTF-A pathway. TRPV4/TGF-β was also shown to activate NOX4 via PI3K/Rac1, which feeds into Rho pathway. In addition to inducing fibroblast differentiation to myofibroblasts and fibrotic gene expression, Rho/Rho kinase pathway activates PAI-1 expression and inhibits matrix degradation. Myofibroblasts are hypercontractile and apply tensional forces on the ECM and activate integrins, resulting in the release of TGF-β from latent complex inducing a positive feedback loop and enhancing fibroblast differentiation to myofibroblasts, excessive ECM production, and eventually fibrosis. Since, TRPV4 integrates soluble (TGF-β) and mechanical (integrin/Rho) signaling required for fibroblast differentiation and fibrosis, we propose TRPV4 as the novel therapeutic target for fibrosis.
